Cldn13 (MGI:MGI:1913102)
Organism: Mus musculus
Type: Gene Ontology causal activity model

Other statements:
- Cldn13 (located in lateral plasma membrane (part of epithelial cell; part of colon)) [direct assay: PMID 16651389]